Rosiglitazone
Caenorhabditis elegans, Comparative Toxicogenomics Database, MeSH D000077154

Effects on cell and tissue processes:
- Rosiglitazone inhibits the reaction [GAS-1 gene mutant form results in increased oxidative phosphorylation] (PMID 25744875)
- Rosiglitazone inhibits the reaction [GAS-1 gene mutant form affects regulation of mitochondrial membrane potential] (PMID 25744875)
